ethylenediamine
Homo sapiens, Comparative Toxicogenomics Database, MeSH C031234

Ethylenediamine results in increased expression of mRNA:
- ATF3 (PMID 27965148)
- CXCL8 (PMID 21920952)

Interactions in context:
- Acetylcysteine inhibits the reaction [ethylenediamine results in increased expression of CXCL8 mRNA] (PMID 21920952)
- [ethylenediamine binds to TEMPO] inhibits the reaction [MPO protein results in increased chemical synthesis of Hypochlorous Acid] (PMID 34085520)
- [ethylenediamine binds to TEMPO] inhibits the reaction [MPO protein results in increased degradation of Hydrogen Peroxide] (PMID 34085520)
- [ethylenediamine binds to TEMPO] inhibits the reaction [MPO protein results in increased oxidation of Nitric Oxide] (PMID 34085520)
- ethylenediamine inhibits the reaction [TYR protein results in increased oxidation of caffeic acid phenethyl ester] (PMID 20685355)
- ethylenediamine inhibits the reaction [[TYR protein results in increased oxidation of caffeic acid phenethyl ester] which results in increased oxidation of Ascorbic Acid] (PMID 20685355)
- ethylenediamine inhibits the reaction [[TYR protein results in increased oxidation of caffeic acid phenethyl ester] which results in increased oxidation of NAD] (PMID 20685355)

Effects on cell and tissue processes:
- [ethylenediamine binds to TEMPO] inhibits the reaction [MPO protein results in increased reactive nitrogen species metabolic process], in Cell-Free System (PMID 34085520)
- [ethylenediamine binds to TEMPO] inhibits the reaction [[MPO protein results in increased reactive nitrogen species metabolic process] which results in increased abundance of 3-nitrotyrosine], in Cell-Free System (PMID 34085520)
